One subsystem of iAF1260b, a genome-scale metabolic model of Escherichia coli str. K-12 substr. MG1655: 8 reactions and 10 genes.
The model file names no subsystems; reactions are grouped by the subsystem or pathway that their identifiers have in BiGG, VMH, KEGG or MetaCyc, so a group may be only a fragment of its pathway.

1. Isocitrate lyase, EC 4.1.3.1
   Isocitrate => Glyoxylate + Succinate  (cytosol)
   Genes: aceA [b4015]

2. Malate synthase, EC 2.3.3.9
   Acetyl-CoA + Glyoxylate + H2O => CoA + H+ + L-Malate  (cytosol)
   Genes: glcB [b2976] or aceB [b4014]

3. Malic enzyme (NAD), EC 1.1.1.38, 1.1.1.39
   L-Malate + NAD+ => CO2 + NADH + Pyruvate  (cytosol)
   Genes: maeA [b1479]

4. Malic enzyme (NADP), EC 1.1.1.40
   L-Malate + NADP+ => CO2 + NADPH + Pyruvate  (cytosol)
   Genes: maeB [b2463]

5. Inorganic diphosphatase, EC 3.6.1.1
   H2O + Diphosphate => H+ + 2 Phosphate  (cytosol)
   Genes: ppx [b2502] or umpG [b2744] or ppa [b4226]

6. Inorganic triphosphatase, EC 3.6.1.25
   H2O + Inorganic triphosphate => H+ + Phosphate + Diphosphate  (cytosol)
   Genes: ppx [b2502] or umpG [b2744]

7. Phosphoenolpyruvate carboxylase, EC 4.1.1.31
   CO2 + H2O + Phosphoenolpyruvate => H+ + Oxaloacetate + Phosphate  (cytosol)
   Genes: ppc [b3956]

8. Phosphoenolpyruvate carboxykinase, EC 4.1.1.49
   ATP + Oxaloacetate => ADP + CO2 + Phosphoenolpyruvate  (cytosol)
   Genes: pck [b3403]

Genes: aceA, maeA, maeB, glcB, aceB, ppx, umpG, ppa, ppc, pck

Subsystem: Anaplerotic Reactions